Curated chemical-gene interactions, Comparative Toxicogenomics Database (part 5 of 8)
Organism: Mus musculus

- [lard co-treated with Cholesterol, Dietary co-treated with Dietary Sucrose co-treated with the compound co-treated with Glucose co-treated with 2,4-Dichlorophenoxyacetic Acid] results in increased expression of LAX1 mRNA (PMID 37567420)
- [lard co-treated with Cholesterol, Dietary co-treated with Dietary Sucrose co-treated with the compound co-treated with Glucose co-treated with 2,4-Dichlorophenoxyacetic Acid] results in decreased expression of LCA5L mRNA (PMID 37567420)
- [lard co-treated with Cholesterol, Dietary co-treated with Dietary Sucrose co-treated with the compound co-treated with Glucose] results in increased expression of LCN2 mRNA (PMID 37567420)
- [lard co-treated with Cholesterol, Dietary co-treated with Dietary Sucrose co-treated with the compound co-treated with Glucose] results in increased expression of LEP mRNA (PMID 37567420)
- [lard co-treated with Cholesterol, Dietary co-treated with Dietary Sucrose co-treated with the compound co-treated with Glucose co-treated with Glyphosate] results in increased expression of LGALS3BP mRNA (PMID 37567420)
- [lard co-treated with Cholesterol, Dietary co-treated with Dietary Sucrose co-treated with the compound co-treated with Glucose co-treated with 2,4-Dichlorophenoxyacetic Acid] results in decreased expression of LIN7B mRNA (PMID 37567420)
- [lard co-treated with Cholesterol, Dietary co-treated with Dietary Sucrose co-treated with the compound co-treated with Glucose] results in decreased expression of LIPO2 mRNA (PMID 37567420)
- [lard co-treated with Cholesterol, Dietary co-treated with Dietary Sucrose co-treated with the compound co-treated with Glucose co-treated with 2,4-Dichlorophenoxyacetic Acid] results in decreased expression of LLCFC1 mRNA (PMID 37567420)
- [lard co-treated with Cholesterol, Dietary co-treated with Dietary Sucrose co-treated with the compound co-treated with Glucose] results in increased expression of LLCFC1 mRNA (PMID 37567420)
- [lard co-treated with Cholesterol, Dietary co-treated with Dietary Sucrose co-treated with the compound co-treated with Glucose co-treated with Herbicides] results in decreased expression of LMOD3 mRNA (PMID 37567420)
- [lard co-treated with Cholesterol, Dietary co-treated with Dietary Sucrose co-treated with the compound co-treated with Glucose] results in decreased expression of LPL mRNA (PMID 37567420)
- [lard co-treated with Cholesterol, Dietary co-treated with Dietary Sucrose co-treated with the compound co-treated with Glucose co-treated with 2,4-Dichlorophenoxyacetic Acid] results in decreased expression of LRCH4 mRNA (PMID 37567420)
- [lard co-treated with Cholesterol, Dietary co-treated with Dietary Sucrose co-treated with the compound co-treated with Glucose] results in increased expression of LRRC26 mRNA (PMID 37567420)
- [lard co-treated with Cholesterol, Dietary co-treated with Dietary Sucrose co-treated with the compound co-treated with Glucose] results in increased expression of LRRC3B mRNA (PMID 37567420)
- [lard co-treated with Cholesterol, Dietary co-treated with Dietary Sucrose co-treated with the compound co-treated with Glucose] results in increased expression of LRRN2 mRNA (PMID 37567420)
- [lard co-treated with Cholesterol, Dietary co-treated with Dietary Sucrose co-treated with the compound co-treated with Glucose co-treated with 2,4-Dichlorophenoxyacetic Acid] results in decreased expression of LRRTM1 mRNA (PMID 37567420)
- [lard co-treated with Cholesterol, Dietary co-treated with Dietary Sucrose co-treated with the compound co-treated with Glucose co-treated with Glyphosate] results in increased expression of LST1 mRNA (PMID 37567420)
- Sorbic Acid affects the reaction [the compound affects the expression of LY6E mRNA] (PMID 39519554)
- [lard co-treated with Cholesterol, Dietary co-treated with Dietary Sucrose co-treated with the compound co-treated with Glucose] results in decreased expression of LY6F mRNA (PMID 37567420)
- [lard co-treated with Cholesterol, Dietary co-treated with Dietary Sucrose co-treated with the compound co-treated with Glucose] results in increased expression of MALL mRNA (PMID 37567420)
- [lard co-treated with Cholesterol, Dietary co-treated with Dietary Sucrose co-treated with the compound co-treated with Glucose co-treated with 2,4-Dichlorophenoxyacetic Acid] results in decreased expression of MAOB mRNA (PMID 37567420)
- [lard co-treated with Cholesterol, Dietary co-treated with Dietary Sucrose co-treated with the compound co-treated with Glucose] results in increased expression of MAOB mRNA (PMID 37567420)
- [lard co-treated with Cholesterol, Dietary co-treated with Dietary Sucrose co-treated with the compound co-treated with Glucose co-treated with Glyphosate] results in decreased expression of MATR3-PS2 mRNA (PMID 37567420)
- [lard co-treated with Cholesterol, Dietary co-treated with Dietary Sucrose co-treated with the compound co-treated with Glucose] results in increased expression of MCUB mRNA (PMID 37567420)
- [lard co-treated with Cholesterol, Dietary co-treated with Dietary Sucrose co-treated with the compound co-treated with Glucose] results in increased expression of MEIG1 mRNA (PMID 37567420)
- [lard co-treated with Cholesterol, Dietary co-treated with Dietary Sucrose co-treated with the compound co-treated with Glucose] results in increased expression of MEIOB mRNA (PMID 37567420)
- [lard co-treated with Cholesterol, Dietary co-treated with Dietary Sucrose co-treated with the compound co-treated with Glucose] results in increased expression of MESP2 mRNA (PMID 37567420)
- [lard co-treated with Cholesterol, Dietary co-treated with Dietary Sucrose co-treated with the compound co-treated with Glucose co-treated with Glyphosate] results in increased expression of MFAP4 mRNA (PMID 37567420)
- [lard co-treated with Cholesterol, Dietary co-treated with Dietary Sucrose co-treated with the compound co-treated with Glucose] results in increased expression of MFAP5 mRNA (PMID 37567420)
- the compound inhibits the reaction [Tribulus extract results in decreased expression of MFN1 protein] (PMID 36214339)
- [lard co-treated with Cholesterol, Dietary co-treated with Dietary Sucrose co-treated with the compound co-treated with Glucose] results in decreased expression of MFSD2A mRNA (PMID 37567420)
- [lard co-treated with Cholesterol, Dietary co-treated with Dietary Sucrose co-treated with the compound co-treated with Glucose] results in decreased expression of MIAT mRNA (PMID 37567420)
- [lard co-treated with Cholesterol, Dietary co-treated with Dietary Sucrose co-treated with the compound co-treated with Glucose co-treated with Glyphosate] results in decreased expression of MID1-PS1 mRNA (PMID 37567420)
- [lard co-treated with Cholesterol, Dietary co-treated with Dietary Sucrose co-treated with the compound co-treated with Glucose] results in increased expression of MID1-PS1 mRNA (PMID 37567420)
- [lard co-treated with Cholesterol, Dietary co-treated with Dietary Sucrose co-treated with the compound co-treated with Glucose] results in increased expression of MIR124-2HG mRNA (PMID 37567420)
- [lard co-treated with Cholesterol, Dietary co-treated with Dietary Sucrose co-treated with the compound co-treated with Glucose co-treated with Glyphosate] results in increased expression of MIR1945 mRNA (PMID 37567420)
- [lard co-treated with Cholesterol, Dietary co-treated with Dietary Sucrose co-treated with the compound co-treated with Glucose] results in decreased expression of MIR6362 mRNA (PMID 37567420)
- [lard co-treated with Cholesterol, Dietary co-treated with Dietary Sucrose co-treated with the compound co-treated with Glucose co-treated with 2,4-Dichlorophenoxyacetic Acid] results in decreased expression of MIR6407 mRNA (PMID 37567420)
- [lard co-treated with Cholesterol, Dietary co-treated with Dietary Sucrose co-treated with the compound co-treated with Glucose co-treated with Herbicides] results in decreased expression of MIR7016 mRNA (PMID 37567420)
- [lard co-treated with Cholesterol, Dietary co-treated with Dietary Sucrose co-treated with the compound co-treated with Glucose co-treated with 2,4-Dichlorophenoxyacetic Acid] results in decreased expression of MIR7085 mRNA (PMID 37567420)
- [lard co-treated with Cholesterol, Dietary co-treated with Dietary Sucrose co-treated with the compound co-treated with Glucose co-treated with 2,4-Dichlorophenoxyacetic Acid] results in decreased expression of MIR7659 mRNA (PMID 37567420)
- [lard co-treated with Cholesterol, Dietary co-treated with Dietary Sucrose co-treated with the compound co-treated with Glucose] results in decreased expression of MIR8120 mRNA (PMID 37567420)
- [lard co-treated with Cholesterol, Dietary co-treated with Dietary Sucrose co-treated with the compound co-treated with Glucose] results in increased expression of MIR99A mRNA (PMID 37567420)
- [lard co-treated with Cholesterol, Dietary co-treated with Dietary Sucrose co-treated with the compound co-treated with Glucose co-treated with Glyphosate] results in increased expression of MKI67 mRNA (PMID 37567420)
- [lard co-treated with Cholesterol, Dietary co-treated with Dietary Sucrose co-treated with the compound co-treated with Glucose] results in increased expression of MMP12 mRNA (PMID 37567420)
- [lard co-treated with Cholesterol, Dietary co-treated with Dietary Sucrose co-treated with the compound co-treated with Glucose] results in increased expression of MMP19 mRNA (PMID 37567420)
- [lard co-treated with Cholesterol, Dietary co-treated with Dietary Sucrose co-treated with the compound co-treated with Glucose co-treated with Glyphosate] results in increased expression of MMP25 mRNA (PMID 37567420)
- [lard co-treated with Cholesterol, Dietary co-treated with Dietary Sucrose co-treated with the compound co-treated with Glucose] results in increased expression of MMP7 mRNA (PMID 37567420)
- [lard co-treated with Cholesterol, Dietary co-treated with Dietary Sucrose co-treated with the compound co-treated with Glucose] results in increased expression of MOGAT2 mRNA (PMID 37567420)
- [lard co-treated with Cholesterol, Dietary co-treated with Dietary Sucrose co-treated with the compound co-treated with Glucose] results in decreased expression of MPV17L mRNA (PMID 37567420)
- [lard co-treated with Cholesterol, Dietary co-treated with Dietary Sucrose co-treated with the compound co-treated with Glucose] results in increased expression of MRAP mRNA (PMID 37567420)
- [lard co-treated with Cholesterol, Dietary co-treated with Dietary Sucrose co-treated with the compound co-treated with Glucose co-treated with Herbicides] results in decreased expression of MRO mRNA (PMID 37567420)
- [lard co-treated with Cholesterol, Dietary co-treated with Dietary Sucrose co-treated with the compound co-treated with Glucose] results in decreased expression of MRO mRNA (PMID 37567420)
- [lard co-treated with Cholesterol, Dietary co-treated with Dietary Sucrose co-treated with the compound co-treated with Glucose co-treated with Glyphosate] results in decreased expression of MS4A1 mRNA (PMID 37567420)
- [lard co-treated with Cholesterol, Dietary co-treated with Dietary Sucrose co-treated with the compound co-treated with Glucose] results in increased expression of MS4A1 mRNA (PMID 37567420)
- [lard co-treated with Cholesterol, Dietary co-treated with Dietary Sucrose co-treated with the compound co-treated with Glucose co-treated with Glyphosate] results in increased expression of MS4A4D mRNA (PMID 37567420)
- [lard co-treated with Cholesterol, Dietary co-treated with Dietary Sucrose co-treated with the compound co-treated with Glucose co-treated with Glyphosate] results in increased expression of MS4A6C mRNA (PMID 37567420)
- [lard co-treated with Cholesterol, Dietary co-treated with Dietary Sucrose co-treated with the compound co-treated with Glucose] results in increased expression of MS4A6D mRNA (PMID 37567420)
- [lard co-treated with Cholesterol, Dietary co-treated with Dietary Sucrose co-treated with the compound co-treated with Glucose] results in decreased expression of MSH4 mRNA (PMID 37567420)
- [lard co-treated with Cholesterol, Dietary co-treated with Dietary Sucrose co-treated with the compound co-treated with Glucose co-treated with Glyphosate] results in increased expression of MSR1 mRNA (PMID 37567420)
- [lard co-treated with Cholesterol, Dietary co-treated with Dietary Sucrose co-treated with the compound co-treated with Glucose co-treated with 2,4-Dichlorophenoxyacetic Acid] results in increased expression of MTHFD2 mRNA (PMID 37567420)
- [lard co-treated with Cholesterol, Dietary co-treated with Dietary Sucrose co-treated with the compound co-treated with Glucose] results in decreased expression of MUC16 mRNA (PMID 37567420)
- [lard co-treated with Cholesterol, Dietary co-treated with Dietary Sucrose co-treated with the compound co-treated with Glucose co-treated with Herbicides] results in increased expression of MUC19 mRNA (PMID 37567420)
- [lard co-treated with Cholesterol, Dietary co-treated with Dietary Sucrose co-treated with the compound co-treated with Glucose] results in increased expression of MUCL2 mRNA (PMID 37567420)
- Sorbic Acid affects the reaction [the compound affects the expression of MUP20 mRNA] (PMID 39519554)
- Sorbic Acid affects the reaction [the compound affects the expression of MUP6 mRNA] (PMID 39519554)
- Sorbic Acid affects the reaction [the compound affects the expression of MUP-PS19 mRNA] (PMID 39519554)
- [lard co-treated with Cholesterol, Dietary co-treated with Dietary Sucrose co-treated with the compound co-treated with Glucose co-treated with Glyphosate] results in increased expression of MX1 mRNA (PMID 37567420)
- [lard co-treated with Cholesterol, Dietary co-treated with Dietary Sucrose co-treated with the compound co-treated with Glucose co-treated with Glyphosate] results in increased expression of MX2 mRNA (PMID 37567420)
- the compound promotes the reaction [Ethanol results in increased expression of MYD88 mRNA] (PMID 26858005)
- [lard co-treated with Cholesterol, Dietary co-treated with Dietary Sucrose co-treated with the compound co-treated with Glucose] results in decreased expression of MYH1 mRNA (PMID 37567420)
- [lard co-treated with Cholesterol, Dietary co-treated with Dietary Sucrose co-treated with the compound co-treated with Glucose] results in increased expression of MYH15 mRNA (PMID 37567420)
- SIRT1 protein affects the reaction [the compound results in increased expression of MYH6 mRNA] (PMID 18192211)
- [lard co-treated with Cholesterol, Dietary co-treated with Dietary Sucrose co-treated with the compound co-treated with Glucose] results in decreased expression of MYO5A mRNA (PMID 37567420)
- [lard co-treated with Cholesterol, Dietary co-treated with Dietary Sucrose co-treated with the compound co-treated with Glucose] results in decreased expression of MYOM3 mRNA (PMID 37567420)
- [lard co-treated with Cholesterol, Dietary co-treated with Dietary Sucrose co-treated with the compound co-treated with Glucose co-treated with Herbicides] results in increased expression of NAIP3-PS1 mRNA (PMID 37567420)
- [lard co-treated with Cholesterol, Dietary co-treated with Dietary Sucrose co-treated with the compound co-treated with Glucose] results in decreased expression of NALCN mRNA (PMID 37567420)
- [lard co-treated with Cholesterol, Dietary co-treated with Dietary Sucrose co-treated with the compound co-treated with Glucose co-treated with 2,4-Dichlorophenoxyacetic Acid] results in decreased expression of NANP mRNA (PMID 37567420)
- [lard co-treated with Cholesterol, Dietary co-treated with Dietary Sucrose co-treated with the compound co-treated with Glucose co-treated with Glyphosate] results in increased expression of NCAPG mRNA (PMID 37567420)
- [lard co-treated with Cholesterol, Dietary co-treated with Dietary Sucrose co-treated with the compound co-treated with Glucose co-treated with Glyphosate] results in increased expression of NCF1 mRNA (PMID 37567420)
- [lard co-treated with Cholesterol, Dietary co-treated with Dietary Sucrose co-treated with the compound co-treated with Glucose] results in increased expression of NCF4 mRNA (PMID 37567420)
- [lard co-treated with Cholesterol, Dietary co-treated with Dietary Sucrose co-treated with the compound co-treated with Glucose co-treated with Glyphosate] results in increased expression of NCR1 mRNA (PMID 37567420)
- [lard co-treated with Cholesterol, Dietary co-treated with Dietary Sucrose co-treated with the compound co-treated with Glucose] results in decreased expression of NEK2 mRNA (PMID 37567420)
- [lard co-treated with Cholesterol, Dietary co-treated with Dietary Sucrose co-treated with the compound co-treated with Glucose co-treated with Glyphosate] results in increased expression of NFE2 mRNA (PMID 37567420)
- the compound promotes the reaction [PPARD gene mutant form results in increased phosphorylation of NFE2L2 protein] (PMID 29289645)
- Plant Preparations inhibits the reaction [the compound results in increased expression of NFE2L2 protein] (PMID 27531227)
- [lard co-treated with Cholesterol, Dietary co-treated with Dietary Sucrose co-treated with the compound co-treated with Glucose co-treated with Glyphosate] results in increased expression of NFKBID mRNA (PMID 37567420)
- [lard co-treated with Cholesterol, Dietary co-treated with Dietary Sucrose co-treated with the compound co-treated with Glucose co-treated with Glyphosate] results in increased expression of NKG7 mRNA (PMID 37567420)
- [lard co-treated with Cholesterol, Dietary co-treated with Dietary Sucrose co-treated with the compound co-treated with Glucose co-treated with Herbicides] results in increased expression of NKPD1 mRNA (PMID 37567420)
- [lard co-treated with Cholesterol, Dietary co-treated with Dietary Sucrose co-treated with the compound co-treated with Glucose co-treated with Glyphosate] results in increased expression of NLRC5 mRNA (PMID 37567420)
- [lard co-treated with Cholesterol, Dietary co-treated with Dietary Sucrose co-treated with the compound co-treated with Glucose] results in decreased expression of NLRP4F mRNA (PMID 37567420)
- [lard co-treated with Cholesterol, Dietary co-treated with Dietary Sucrose co-treated with the compound co-treated with Glucose co-treated with 2,4-Dichlorophenoxyacetic Acid] results in decreased expression of NOBOX mRNA (PMID 37567420)
- [lard co-treated with Cholesterol, Dietary co-treated with Dietary Sucrose co-treated with the compound co-treated with Glucose co-treated with Herbicides] results in decreased expression of NOG mRNA (PMID 37567420)
- [lard co-treated with Cholesterol, Dietary co-treated with Dietary Sucrose co-treated with the compound co-treated with Glucose] results in decreased expression of NPY mRNA (PMID 37567420)
- [lard co-treated with Cholesterol, Dietary co-treated with Dietary Sucrose co-treated with the compound co-treated with Glucose] results in increased expression of NPY6R mRNA (PMID 37567420)
- NR0B2 protein results in decreased susceptibility to [Dietary Fats co-treated with the compound] (PMID 29416063)
- [lard co-treated with Cholesterol, Dietary co-treated with Dietary Sucrose co-treated with the compound co-treated with Glucose co-treated with 2,4-Dichlorophenoxyacetic Acid] results in increased expression of NRG1 mRNA (PMID 37567420)
- [lard co-treated with Cholesterol, Dietary co-treated with Dietary Sucrose co-treated with the compound co-treated with Glucose co-treated with Herbicides] results in decreased expression of NRON mRNA (PMID 37567420)
- [lard co-treated with Cholesterol, Dietary co-treated with Dietary Sucrose co-treated with the compound co-treated with Glucose co-treated with 2,4-Dichlorophenoxyacetic Acid] results in increased expression of NT5C1A mRNA (PMID 37567420)
- [lard co-treated with Cholesterol, Dietary co-treated with Dietary Sucrose co-treated with the compound co-treated with Glucose] results in decreased expression of NT5DC2 mRNA (PMID 37567420)
- [lard co-treated with Cholesterol, Dietary co-treated with Dietary Sucrose co-treated with the compound co-treated with Glucose co-treated with 2,4-Dichlorophenoxyacetic Acid] results in increased expression of NTM mRNA (PMID 37567420)
- [lard co-treated with Cholesterol, Dietary co-treated with Dietary Sucrose co-treated with the compound co-treated with Glucose] results in decreased expression of NTM mRNA (PMID 37567420)
- [lard co-treated with Cholesterol, Dietary co-treated with Dietary Sucrose co-treated with the compound co-treated with Glucose] results in decreased expression of NUDT8 mRNA (PMID 37567420)
- [lard co-treated with Cholesterol, Dietary co-treated with Dietary Sucrose co-treated with the compound co-treated with Glucose co-treated with Glyphosate] results in increased expression of NUF2 mRNA (PMID 37567420)
- [lard co-treated with Cholesterol, Dietary co-treated with Dietary Sucrose co-treated with the compound co-treated with Glucose] results in increased expression of NXNL1 mRNA (PMID 37567420)
- [lard co-treated with Cholesterol, Dietary co-treated with Dietary Sucrose co-treated with the compound co-treated with Glucose] results in decreased expression of NXPE3 mRNA (PMID 37567420)
- [lard co-treated with Cholesterol, Dietary co-treated with Dietary Sucrose co-treated with the compound co-treated with Glucose co-treated with 2,4-Dichlorophenoxyacetic Acid] results in decreased expression of NXPH4 mRNA (PMID 37567420)
- [lard co-treated with Cholesterol, Dietary co-treated with Dietary Sucrose co-treated with the compound co-treated with Glucose co-treated with Glyphosate] results in increased expression of OAS1A mRNA (PMID 37567420)
- [lard co-treated with Cholesterol, Dietary co-treated with Dietary Sucrose co-treated with the compound co-treated with Glucose] results in increased expression of OAS1G mRNA (PMID 37567420)
- [lard co-treated with Cholesterol, Dietary co-treated with Dietary Sucrose co-treated with the compound co-treated with Glucose] results in increased expression of OAS2 mRNA (PMID 37567420)
- [lard co-treated with Cholesterol, Dietary co-treated with Dietary Sucrose co-treated with the compound co-treated with Glucose co-treated with Glyphosate] results in increased expression of OASL1 mRNA (PMID 37567420)
- [lard co-treated with Cholesterol, Dietary co-treated with Dietary Sucrose co-treated with the compound co-treated with Glucose co-treated with Glyphosate] results in decreased expression of OBSCN mRNA (PMID 37567420)
- [lard co-treated with Cholesterol, Dietary co-treated with Dietary Sucrose co-treated with the compound co-treated with Glucose] results in increased expression of OBSCN mRNA (PMID 37567420)
- [lard co-treated with Cholesterol, Dietary co-treated with Dietary Sucrose co-treated with the compound co-treated with Glucose] results in decreased expression of OLFML1 mRNA (PMID 37567420)
- [lard co-treated with Cholesterol, Dietary co-treated with Dietary Sucrose co-treated with the compound co-treated with Glucose co-treated with 2,4-Dichlorophenoxyacetic Acid] results in decreased expression of OR2Y1F mRNA (PMID 37567420)
- [lard co-treated with Cholesterol, Dietary co-treated with Dietary Sucrose co-treated with the compound co-treated with Glucose] results in increased expression of OTOP1 mRNA (PMID 37567420)
- [lard co-treated with Cholesterol, Dietary co-treated with Dietary Sucrose co-treated with the compound co-treated with Glucose] results in increased expression of OVOL3 mRNA (PMID 37567420)
- [lard co-treated with Cholesterol, Dietary co-treated with Dietary Sucrose co-treated with the compound co-treated with Glucose] results in decreased expression of P2RX2 mRNA (PMID 37567420)
- [lard co-treated with Cholesterol, Dietary co-treated with Dietary Sucrose co-treated with the compound co-treated with Glucose] results in increased expression of P2RY10 mRNA (PMID 37567420)
- [lard co-treated with Cholesterol, Dietary co-treated with Dietary Sucrose co-treated with the compound co-treated with Glucose] results in decreased expression of PABPC1L mRNA (PMID 37567420)
- [lard co-treated with Cholesterol, Dietary co-treated with Dietary Sucrose co-treated with the compound co-treated with Glucose] results in increased expression of PAPPA2 mRNA (PMID 37567420)
- [lard co-treated with Cholesterol, Dietary co-treated with Dietary Sucrose co-treated with the compound co-treated with Glucose co-treated with Glyphosate] results in increased expression of PARP14 mRNA (PMID 37567420)
- [lard co-treated with Cholesterol, Dietary co-treated with Dietary Sucrose co-treated with the compound co-treated with Glucose] results in increased expression of PAX5 mRNA (PMID 37567420)
- [lard co-treated with Cholesterol, Dietary co-treated with Dietary Sucrose co-treated with the compound co-treated with Glucose co-treated with Glyphosate] results in decreased expression of PAX6 mRNA (PMID 37567420)
- [lard co-treated with Cholesterol, Dietary co-treated with Dietary Sucrose co-treated with the compound co-treated with Glucose co-treated with Glyphosate] results in increased expression of PBK mRNA (PMID 37567420)
- [lard co-treated with Cholesterol, Dietary co-treated with Dietary Sucrose co-treated with the compound co-treated with Glucose] results in increased expression of PBX4 mRNA (PMID 37567420)
- [lard co-treated with Cholesterol, Dietary co-treated with Dietary Sucrose co-treated with the compound co-treated with Glucose co-treated with 2,4-Dichlorophenoxyacetic Acid] results in increased expression of PCDH10 mRNA (PMID 37567420)
- [lard co-treated with Cholesterol, Dietary co-treated with Dietary Sucrose co-treated with the compound co-treated with Glucose co-treated with 2,4-Dichlorophenoxyacetic Acid] results in decreased expression of PCDHGA8 mRNA (PMID 37567420)
- [2,4-Dichlorophenoxyacetic Acid co-treated with Glyphosate] promotes the reaction [[lard co-treated with Cholesterol co-treated with Glucose co-treated with Sucrose co-treated with the compound] results in decreased expression of PCNA protein] (PMID 37615203)
- [2,4-Dichlorophenoxyacetic Acid co-treated with lard co-treated with Cholesterol co-treated with Glucose co-treated with Sucrose co-treated with the compound] results in decreased expression of PCNA protein (PMID 37615203)
- [Glyphosate co-treated with lard co-treated with Cholesterol co-treated with Glucose co-treated with Sucrose co-treated with the compound] results in decreased expression of PCNA protein (PMID 37615203)
- [lard co-treated with Cholesterol co-treated with Glucose co-treated with Sucrose co-treated with the compound] results in decreased expression of PCNA protein (PMID 37615203)
- [lard co-treated with Cholesterol, Dietary co-treated with Dietary Sucrose co-treated with the compound co-treated with Glucose co-treated with 2,4-Dichlorophenoxyacetic Acid] results in decreased expression of PCSK2 mRNA (PMID 37567420)
- [lard co-treated with Cholesterol, Dietary co-treated with Dietary Sucrose co-treated with the compound co-treated with Glucose co-treated with Herbicides] results in increased expression of PCSK9 mRNA (PMID 37567420)
- [lard co-treated with Cholesterol, Dietary co-treated with Dietary Sucrose co-treated with the compound co-treated with Glucose] results in decreased expression of PDE11A mRNA (PMID 37567420)
- [lard co-treated with Cholesterol, Dietary co-treated with Dietary Sucrose co-treated with the compound co-treated with Glucose] results in decreased expression of PDK4 mRNA (PMID 37567420)
- [lard co-treated with Cholesterol, Dietary co-treated with Dietary Sucrose co-treated with the compound co-treated with Glucose] results in increased expression of PEG10 mRNA (PMID 37567420)
- [Dietary Fats co-treated with the compound] results in increased expression of PEMT mRNA (PMID 29416063)
- [lard co-treated with Cholesterol, Dietary co-treated with Dietary Sucrose co-treated with the compound co-treated with Glucose co-treated with 2,4-Dichlorophenoxyacetic Acid] results in increased expression of PENK mRNA (PMID 37567420)
- [lard co-treated with Cholesterol, Dietary co-treated with Dietary Sucrose co-treated with the compound co-treated with Glucose] results in decreased expression of PENK mRNA (PMID 37567420)

Compound: Fructose (MeSH D005632)
